MNXR115790: cyclomaltodextrin dextrin-hydrolase (decyclizing)

Reaction: cyclodextrin (MNXM48103) + H2O (WATER) = a maltodextrin (MNXM727738)
Not balanced or not checked.
Compounds:
- cyclodextrin (MNXM48103; chebi:23456)
- H2O (WATER; mnx:WATER), H2O, charge 0, SMILES [H]O[H]
- a maltodextrin (MNXM727738; metacycM:Maltodextrins), C18H31O16*, charge 0, SMILES [*]O[C@H]1[C@H](O)[C@@H](O)[C@@H](O[C@H]2[C@H](O)[C@@H](O)[C@@H](O[C@H]3[C@H](O)[C@@H](O)C(O)O[C@@H]3CO)O[C@@H]2CO)O[C@@H]1CO
EC numbers: 3.2.1.54 (cyclomaltodextrinase)

The same reaction in each source database:
- MetaCyc CYCLOMALTODEXTRINASE-RXN: H2O + a cyclodextrin => a maltodextrin
- ModelSEED rxn19335 (cyclomaltodextrin dextrin-hydrolase (decyclizing); CYCLOMALTODEXTRINASE-RXN.c; cyclodextrinase; cycloheptaglucanase; cyclohexaglucanase; cyclomaltodextrinase): H2O + Cyclodextrins = Maltodextrins
